Caption: Ceramide, a second messenger in the sphngomyelin signaling pathway, is generated during hydrolysis of sphigomyelin or de novo synthesis from serine and palmitoyl-CoA. Ceramide might be deacylated to form sphingosine and fatty acid, phosphorylated to form C1P or glycosylated to form glucosylceramide. SPT: serine palmitoyltransferase. C1P: ceramide-1-phosphate. S1p: sphingosine-1-phos-phate.
Paper: The Role of Skeletal Muscle Sphingolipids in the Development of Insulin Resistance. Marek Straczkowski, et al. Rev Diabet Stud. 2008 Spring;5(1):13-24. PMC2517170, F2
Pathway figure: The Role of Skeletal Muscle Sphingolipids in the Development of Insulin Resistance
